4-(1-ethylpropoxy)-3,6-dimethyl-2-(2,4,6-trimethylphenoxy)pyridine
organism not stated, Comparative Toxicogenomics Database, MeSH C529295

Interactions in context:
- 4-(1-ethylpropoxy)-3,6-dimethyl-2-(2,4,6-trimethylphenoxy)pyridine binds to and results in decreased activity of CRHR1 protein (PMID 23294766)
